L-tyrosine biosynthesis in Haemophilus influenzae (strain ATCC 51907 / DSM 11121 / KW20 / Rd)

Class: Amino-acid biosynthesis

Sub-pathway: (4-hydroxyphenyl)pyruvate from prephenate (NAD(+) route)
Step 1 of 1: T-protein, gene tyrA (HI_1290), UniProt P43902, EC 5.4.99.5, 1.3.1.12
  chorismate = prephenate [RHEA:13897]
  prephenate + NAD(+) = 3-(4-hydroxyphenyl)pyruvate + CO2 + NADH [RHEA:13869]
  Location: Cytoplasm
